KAT2A (Homo sapiens): relations recorded in Comparative Toxicogenomics Database
Gene-to-gene relations here were derived automatically, often by joining two papers through a shared chemical. They need not mean that one gene acts on the other.

KAT2A catalyses a step that precedes the step catalysed by SOD2 [PMID 15964507, 16619034, 17895890, 18930813, 19265433, 21355852 and 2 more].
KAT2A changes the state of CCL2 [PMID 19158351, 25440059]; SERPINE1 [PMID 11681624, 25440059]; TGFB1 [PMID 19268487, 25440059].
KAT2A controls consumption of diquat [PMID 25440059]; paraquat [PMID 25440059].
KAT2A controls expression of ATF3 [PMID 30286430].
KAT2A controls production of superoxide [PMID 25440059].
KAT2A has its expression controlled by INS [PMID 28628672].
KAT2A is affected by 3-isobutyl-1-methyl-7H-xanthine [PMID 28628672]; 4,4'-sulfonyldiphenol [PMID 28628672]; Arsenic Trioxide [PMID 25574600]; N(alpha)-methyl-L-tryptophan [PMID 31054353]; bisphenol F [PMID 28628672]; bucladesine [PMID 18184656]; cisplatin [PMID 27392435]; cobalt dichloride [PMID 19320972]; dexamethasone [PMID 28628672]; doxorubicin [PMID 29803840]; hydrogen peroxide [PMID 23410634]; indometacin [PMID 28628672]; menadione [PMID 23410634]; potassium chromate [PMID 22714537]; sunitinib [PMID 31533062]; temozolomide [PMID 31758290]; tert-butyl hydroperoxide [PMID 23410634]; urethane [PMID 28818685]; valproic acid [PMID 29154799].
KAT2A is in a complex with CTBP1.